Eicosapentaenoic Acid-Induced Autophagy Attenuates Intervertebral Disc Degeneration by Suppressing Endoplasmic Reticulum Stress, Extracellular Matrix Degradation, and Apoptosis
Eicosapentaenoic Acid-Induced Autophagy Attenuates Intervertebral Disc Degeneration by Suppressing Endoplasmic Reticulum Stress, Extracellular Matrix Degradation, and Apoptosis. Zhen Lin, et al. Front Cell Dev Biol. 2021;9:745621. PMC8599281, F8

EPA promote autophagy by activating the AMPK signalling pathway, thereby repairing ER stress and inhibiting apoptosis. At the same time, ECM degradation is alleviated.

Candidate Homo sapiens genes, from OCR of the figure and alias matching: TIMP1, STRADB, PAK1, PAK2, PAK3, PAK4, PAK5, PAK6, ADM, YME1L1, DDIT3
